Organism: Homo sapiens
Source: miRTarBase
Content: experimentally tested microRNA to target interactions; genes are those of the organism named

Weak evidence from HITS-CLIP, PMID 19536157 (3):
MFRP SCRT1 PNMA8B

Weak evidence from HITS-CLIP, PMID 23824327 (1):
LRIG2

Weak evidence from HITS-CLIP, PMID 24906430 (1):
- BICD2 (BICD cargo adaptor 2)

Weak evidence from PAR-CLIP, PMID 22012620 (1):
- ZNF333 (zinc finger protein 333)

Weak evidence from PAR-CLIP, PMID 23446348 (1):
H1-4

Weak evidence from PAR-CLIP, PMID 23592263 (8):
- FOSL1 (FOS like 1, AP-1 transcription factor subunit)
- HES7 (hes family bHLH transcription factor 7)
- GFER (growth factor, augmenter of liver regeneration)
- RTN4RL2 (reticulon 4 receptor like 2)
- DYRK2 (dual specificity tyrosine phosphorylation regulated kinase 2)
- FXYD1 (FXYD domain containing ion transport regulator 1)
- SLC9A3 (solute carrier family 9 member A3)
- TCOF1 (treacle ribosome biogenesis factor 1)

Weak evidence from PAR-CLIP, PMID 26701625 (13):
- ADGRL1 (adhesion G protein-coupled receptor L1)
- AP1B1 (adaptor related protein complex 1 subunit beta 1)
- C10orf95 (chromosome 10 open reading frame 95)
- CDR2L (cerebellar degeneration related protein 2 like)
- CHERP (calcium homeostasis endoplasmic reticulum protein)
- HRAS (HRas proto-oncogene, GTPase)
- KLC2 (kinesin light chain 2)
- LINC03040 (long independently transcribed non-coding RNA 3040)
- NACC1 (nucleus accumbens associated 1)
- PLD3 (phospholipase D family member 3)
- PLXNA1 (plexin A1)
- PRSS8 (serine protease 8)
- SSU72 (SSU72 homolog, RNA polymerase II CTD phosphatase)

microRNA: hsa-miR-6786-5p
